Pathway figure: Proposed biosynthetic pathway for falcarindiol in carrots (Daucus carota)
Paper: The Known Unknowns: An Enigmatic Pathway of C17-Polyacetylenic Oxylipins in Carrot (Daucus carota L.). Abdul Wakeel Umar, et al. Curr Issues Mol Biol. 2025 Jun;47(6). PMC12191966, F3

Caption: Proposed biosynthetic pathway for falcarindiol in carrots (Daucus carota). The schematic illustrates the sequential biochemical transformations leading to falcarindiol, a key C17-polyacetylenic oxylipin. Solid arrows represent enzymatic steps catalyzed by characterized enzymes, including fatty acid desaturases (FAD2), supported by experimental evidence from gene expression and biochemical assays. Dotted arrows indicate hypothesized transformations, such as hydroxylation and desaturation steps, which remain to be experimentally validated due to limited data on specific enzyme involvement or substrate specificity. Colored texts differentiate enzyme classes, intermediates are labeled with their chemical names and structures, and the function of each enzyme (double and triple bond formation) are highlighted with yellow circles in the chemical structure of the compounds. The pathway begins with linoleic acid as the primary precursor, progressing through crepenynic acid and other polyacetylenic intermediates. Hypothetical steps are based on comparative genomics and metabolomic data from Apiaceae species, with gaps highlighted for future research
